Organism: Homo sapiens
Source: miRTarBase
Content: experimentally tested microRNA to target interactions; genes are those of the organism named

Weak evidence from HITS-CLIP, PMID 19536157 (3):
CDCA4, IGF2R, SKI

Weak evidence from HITS-CLIP, PMID 23313552 (6):
- AFF1 (ALF transcription elongation factor 1)
- C5orf15 (chromosome 5 open reading frame 15)
- DCAF16 (DDB1 and CUL4 associated factor 16)
- PDIA6 (protein disulfide isomerase family A member 6)
- TCEA1 (transcription elongation factor A1)
- WDR41 (WD repeat domain 41)

Weak evidence from HITS-CLIP, PMID 23824327 (8):
PPDPF, ZDHHC7, ADCYAP1R1, ZNF440, MTHFR, GJD2, DAAM1, SLC25A36

Weak evidence from HITS-CLIP, PMID 27418678 (1):
PAQR8

Weak evidence from HITS-CLIP, PMID 28735896 (1):
- ETV3 (ETS variant transcription factor 3)

Weak evidence from PAR-CLIP, PMID 20371350 (7):
- HCFC1 (host cell factor C1)
- MLLT10 (MLLT10 histone lysine methyltransferase DOT1L cofactor)
- NSA2 (NSA2 ribosome biogenesis factor)
- PDXP (pyridoxal phosphatase)
- PTBP1 (polypyrimidine tract binding protein 1)
- RMI2 (RecQ mediated genome instability 2)
- ZNF703 (zinc finger protein 703)

Weak evidence from PAR-CLIP, PMID 21572407 (6):
- ARID4B (AT-rich interaction domain 4B)
- C19orf47 (chromosome 19 open reading frame 47)
- CDC50A (cell division cycle 50 P4-ATPase accessory subunit A)
- KYAT3 (kynurenine aminotransferase 3)
- MAPRE2 (microtubule associated protein RP/EB family member 2)
- ZNF224 (zinc finger protein 224)

Weak evidence from PAR-CLIP, PMID 22012620 (5):
- TNFSF14 (TNF superfamily member 14)
- RNASEH1 (ribonuclease H1)
- ACSS3 (acyl-CoA synthetase short chain family member 3)
- RDH13 (retinol dehydrogenase 13)
- SPRY4 (sprouty RTK signaling antagonist 4)

Weak evidence from PAR-CLIP, PMID 22100165 (51):
A1CF ABCB5 ABLIM1 AIRIM ALPK3 ANKRD26 ATP13A4 AVPR1A C21orf91 CASP5 CFAP97D1 CHD8 CIT CLIC5 COX15 CPSF2 DDX19A DPY19L1 EDAR EXOC5 EXOSC2 FAM217B FGF9 GPR35 IRS1
JAG1 JUN KLF5 MAPK8 MRC1 NRAS OIP5 PLCB3 POP4 RGS6 RIMKLB RNASEL SDC1 SGCD SLC9A8 ST13 STX7 STXBP2 USP9Y VPS36 ZBTB10 ZC3HAV1L ZNF391 ZNF439 ZNF488
ZNF75A

Weak evidence from PAR-CLIP, PMID 22291592 (9):
FOXP1, DUSP18, GPAM, SNAP25, LINC03040, TGFBR1, TMEM231, CLMN, KCNIP2

Weak evidence from PAR-CLIP, PMID 23446348 (3):
CD164 FXR1 PPP6C

Weak evidence from PAR-CLIP, PMID 23592263 (8):
- MAX (MYC associated transcriptional regulator X)
- PHLDA2 (pleckstrin homology like domain family A member 2)
- NETO2 (neuropilin and tolloid like 2)
- DDN (dendrin)
- MAFK (MAF bZIP transcription factor K)
- GTF2A1 (general transcription factor IIA subunit 1)
- TNFSF9 (TNF superfamily member 9)
- NDRG3 (NDRG family member 3)

Weak evidence from PAR-CLIP, PMID 23708386 (10):
- ANKRD24 (ankyrin repeat domain 24)
- DMAC2L (distal membrane arm assembly component 2 like)
- EIPR1 (EARP complex and GARP complex interacting protein 1)
- METTL24 (methyltransferase like 24)
- NOL10 (nucleolar protein 10)
- NUP54 (nucleoporin 54)
- RASSF2 (Ras association domain family member 2)
- RTN2 (reticulon 2)
- STAC2 (SH3 and cysteine rich domain 2)
- TRADD (TNFRSF1A associated via death domain)

Weak evidence from PAR-CLIP, PMID 24398324 (1):
- YWHAZ (tyrosine 3-monooxygenase/tryptophan 5-monooxygenase activation protein zeta)

Weak evidence from PAR-CLIP, PMID 26701625 (2):
FBRS, GATM

Weak evidence from PAR-CLIP, PMID 27292025 (4):
- MED28 (mediator complex subunit 28)
- SDK2 (sidekick cell adhesion molecule 2)
- HMGN2 (high mobility group nucleosomal binding domain 2)
- SMU1 (SMU1 DNA replication regulator and spliceosomal factor)

microRNA: hsa-miR-4480
